Tyrosine metabolism in Homo sapiens
Subsystem of iAB_RBC_283, a genome-scale metabolic model of Homo sapiens. It holds 3 reactions and 2 genes.

1. Dopamine:amet O-methyltransferase (DOPAMT), EC 2.1.1.6
   S-Adenosyl-L-methionine + Dopamine → 3-Methoxytyramine + S-Adenosyl-L-homocysteine + H+  (cytosol)
   Genes: COMT [Comt_AT1] or COMT [Comt_AT2]
   KEGG R04301; MetaNetX MNXR97752

2. S-Adenosyl-L-methionine:catechol O-methyltransferase (SALMCOM), EC 2.1.1.6
   S-Adenosyl-L-methionine + Norepinephrine → S-Adenosyl-L-homocysteine + H+ + L-Normetanephrine  (cytosol)
   Genes: COMT [Comt_AT2] or COMT [Comt_AT1]
   KEGG R02534; MetaNetX MNXR104267

3. S-Adenosyl-L-methionine:catechol O-methyltransferase (SALMCOM2), EC 2.1.1.6
   Adrenaline + S-Adenosyl-L-methionine → S-Adenosyl-L-homocysteine + H+ + Metanephrine  (cytosol)
   Genes: COMTD1 [Comtd1_AT1]
   MetaNetX MNXR104268